MGD3 (Monogalactosyldiacylglycerol synthase 3, chloroplastic, Q9SI93), Arabidopsis thaliana

Lipid metabolism enzyme curated in SwissLipids (SLP:000001446). Curated reactions: 3.

- 1,2-di-(9Z,12Z-octadecadienoyl)-sn-glycerol + UDP-alpha-D-galactose => UDP + 1,2-di-(9Z,12Z-octadecadienoyl)-3-beta-D-galactosyl-sn-glycerol + H+ [RHEA:48493]
- UDP-alpha-D-galactose + 1-(9Z-octadecenoyl)-2-hexadecanoyl-sn-glycerol => UDP + 1-(9Z-octadecenoyl)-2-hexadecanoyl-3-beta-D-galactosyl-sn-glycerol + H+ [RHEA:48497]
- 1,2-di-(9Z-octadecenoyl)-sn-glycerol + UDP-alpha-D-galactose => 1,2-di-(9Z-octadecenoyl)-3-beta-D-galactosyl-sn-glycerol + UDP + H+ [RHEA:48481]